# Lyric-SND1 RNA regulator complex
Organism: Homo sapiens
Complex Portal accession: CPX-11781
Also called: AEG1-TDRD11 complex; Metadherin-SND1 complex; Lyric-SND1 complex
Assembly: Heterodimer

Regulator of RNA metabolism with potential roles in modulating RNA alternative splicing, maturation, and stability. It inhibits T-cell infiltration and activation by binding to "TAP1/2" mRNA and promoting its degradation, thereby preventing formation of the TAP antigen peptide transporter complex (CPX-25769). The complex enhances malignant phenotypes by orchestrating tumour-promoting processes particularly during the initiation phase of tumor development. It is implicated in various cancer types and has been shown to be essential for cancer cell survival under oncogenic stress. Complex is implicated in breast and prostate cancer, and is thought to bind and degrade SESN2 (P58004) mRNA, modulating prostate cancer progression through the AMPK/mTOR pathway.

Properties: A minimal 11-residue peptide motif (residues 393-403; WNAPAEEWGN) within MTDH is thought to be sufficient for binding SND1 and stabilizing it. Mutations in either MTDH or SND1 at this interface have been shown to abolish the interaction between the full-length proteins.

Gene Ontology: negative regulation of apoptotic process (GO:0043066); mRNA catabolic process (GO:0006402); mRNA binding (GO:0003729); RNA endonuclease activity (GO:0004521)

Components:
- SND1 (Staphylococcal nuclease domain-containing protein 1, UniProt Q7KZF4), 1 copy
- MTDH (Protein LYRIC, UniProt Q86UE4), 1 copy

EC: 3.1.31.1
PDB structures: 4QMG
hu.MAP: huMAP3_02176.1
Evidence: physical interaction evidence used in manual assertion (ECO:0000353); intact:EBI-9682665
References: PMID 25242325, PMID 21478147, PMID 24981741, PMID 40775338